Curated chemical-gene interactions, Comparative Toxicogenomics Database
Organism: Homo sapiens

Interactions in context:
- FECH protein results in increased chemical synthesis of the compound (PMID 11248690, 2347080)
- TGFB1 protein promotes the reaction [FECH protein results in increased chemical synthesis of the compound] (PMID 11248690)

Compound: zinc mesoporphyrin (MeSH C058069)
